3-dehydroquinate synthase (gene AROB, UniProt B9E6K7, HMDBP12972); also called DHQS

Organism: Macrococcoides caseolyticum JCSC5402
EC: 4.2.3.4
Specific function: Catalyzes the conversion of 3-deoxy-D-arabino-heptulosonate 7-phosphate (DAHP) to dehydroquinate (DHQ).
Domains: DHQ_synthase (PF01761)

Pathways
Biosynthesis of amino acids (map01230); Biosynthesis of secondary metabolites (map01110); chorismate biosynthesis; Phenylalanine, tyrosine and tryptophan biosynthesis (map00400)

Associated metabolites
D-Erythrose

Gene Ontology
Biological process: cellular amino acid biosynthetic process; aromatic amino acid family biosynthetic process; chorismate biosynthetic process
Cellular component: cytoplasm
Molecular function: nucleotide binding; metal ion binding; 3-dehydroquinate synthase activity

References
PMID 19074389